Sphingosine-1-phosphate (S1P) in estrogen receptor- (ER-) positive breast cancer
Clinical Impact of Sphingosine-1-Phosphate in Breast Cancer. Junko Tsuchida, et al. Mediators Inflamm. 2017;2017:2076239. PMC5585627, F3

The role of sphingosine-1-phosphate (S1P) in estrogen receptor- (ER-) positive breast cancer. Binding of estradiol (E2) to ER-α stimulates sphingosine kinase 1 (SphK1) to produce S1P from sphingosine (Sph). S1P is exported out of cancer cells via ATP-binding cassette (ABC) transporter, such as ABCC1 and ABCG2. This S1P activates S1P receptor (S1PR) of cancer cells to stimulate ERK1/2, which contributes to cell proliferation. S1P may also affect the PI3K pathway by activating AKT.

Possible Homo sapiens genes, matched automatically to the figure's text: EGF, EGFR, ABCC1, ABCG2, SPHK1, MTOR
